Spermidine biosynthesis in Buchnera aphidicola subsp. Acyrthosiphon pisum (strain 5A)

Class: Amine and polyamine biosynthesis

Sub-pathway: spermidine from putrescine
Step 1 of 1: Polyamine aminopropyltransferase, gene speE (BUAP5A_206), UniProt B8D908, EC 2.5.1.16
  S-adenosyl 3-(methylsulfanyl)propylamine + putrescine = S-methyl-5'-thioadenosine + spermidine + H(+) [RHEA:12721]
  Location: Cytoplasm
  Evidence for the pathway: by sequence model
